Pathway figure: CX3CL1 Worsens Cardiorenal Dysfunction and Serves as a Therapeutic Target of Canagliflozin for Cardiorenal Syndrome
Paper: CX3CL1 Worsens Cardiorenal Dysfunction and Serves as a Therapeutic Target of Canagliflozin for Cardiorenal Syndrome. Cankun Zheng, et al. Front Pharmacol. 2022;13:848310. PMC8971671, F8
Automatic matches of the figure's words to Homo sapiens gene names (unchecked): CX3CL1, ROCK1, BAX, CX3CR1, RHOA, SMAD2, SMAD3, SMAD4
Automatic matches of the figure's words to Mus musculus gene names (unchecked): Cx3cl1, Rock1, Bax, Cx3cr1, Rhoa, Tgfbr2, Smad2, Smad3, Smad4, dm

Caption: Illustration of the molecular mechanisms by which CX3CL1 promotes cardiorenal dysfunction induced by diabetics. CX3CL1 expression is upregulated in cardiac and renal cells by a high glucose environment. Persistent high CX3CL1 expression accelerates the mitochondrial apoptotic pathway through activation of RhoA/ROCK1-Bax signaling. In addition, CX3CL1 regulates fibroblast and epithelial cell phenotypic trans-differentiation through activation of TGF-β/Smad signaling. CX3CL1 leads to the onset of cardiorenal dysfunction in diabetes-induced cardiorenal syndrome type 5 (CRS5) due to its proapoptotic and profibrotic effects, while SGLT2 inhibitor could improve CRS5 at least partially by repressing CX3CL1 expression.
